TMED4
Organism: Homo sapiens
Identifier: Q7Z7H5
Protein name: Transmembrane emp24 domain-containing protein 4

Regulation collected from pathway and interaction resources:
1. E2F4 (Transcription factor E2F4) regulates transcription of TMED4 [HTRIdb; PMID 17531812]

Intercellular roles and location: intracellular, plasma membrane transmembrane, transmembrane, transmembrane predicted